Pathway: glycine biosynthesis
Organism: Bacillus velezensis (strain DSM 23117 / BGSC 10A6 / LMG 26770 / FZB42) (Bacillus amyloliquefaciens subsp. plantarum)

Class: Amino-acid biosynthesis

Sub-pathway: glycine from L-serine
Step 1 of 1: Serine hydroxymethyltransferase, gene glyA (RBAM_034060), UniProt A7Z9Q9, EC 2.1.2.1
  (6R)-5,10-methylene-5,6,7,8-tetrahydrofolate + glycine + H2O = (6S)-5,6,7,8-tetrahydrofolate + L-serine [RHEA:15481]
  Cofactors: pyridoxal 5'-phosphate
  Location: Cytoplasm
  Evidence for the pathway: by sequence model
